Kinetic measurements of one enzymatic reaction
Haloarcula marismortui: malyl-CoA lyase (EC 4.1.3.24), aceB (Q5V0X0). Source: A methylaspartate cycle in haloarchaea (PMID 21252347).
  - reverse direction; cofactor Mg2+; recombinant; pH 7, 37 °C; Km(Acetyl-CoA) 0.0004 M, Km(Glyoxylate) 0.00048 M, Vmax 0.0004733 mol s^-1 g^-1, concentration(Glyoxylate) 0.01 M, concentration(Acetyl-CoA) 0.001 M
  - forward direction; cofactor Mg2+; recombinant; pH 7.8, 37 °C; Vmax 5.167e-06 mol s^-1 g^-1, Km(L-Malyl-CoA) 9e-05 M
Haloarcula marismortui: malyl-CoA lyase (EC 4.1.3.24), citE1 (Q5V463). Source: A methylaspartate cycle in haloarchaea (PMID 21252347).
  - reverse direction; cofactor Mg2+; recombinant; pH 7, 37 °C; Km(Glyoxylate) 0.0268 M, concentration(Glyoxylate) 0.01 M, concentration(Acetyl-CoA) 0.001 M, Vmax 3.167e-05 mol s^-1 g^-1, Km(Acetyl-CoA) 5e-05 M
  - forward direction; cofactor Mg2+; recombinant; pH 7.8, 37 °C; Vmax 1.167e-06 mol s^-1 g^-1, Km(L-Malyl-CoA) 1.6e-05 M
Rhodobacter sphaeroides: malyl-CoA lyase (EC 4.1.3.24), mcl1 (Q3J5L6). Source: The apparent malate synthase activity of Rhodobacter sphaeroides is due to two paralogous enzymes, (3S)-Malyl-coenzyme A (CoA)/{beta}-methylmalyl-CoA lyase and (3S)- Malyl-CoA thioesterase (PMID 20047909).
  - reverse direction; rate law Michaelis-Menten; recombinant; pH 7.5, 30 °C; concentration(unknown compound) 0.0026 to 0.011 mg/ml, Km(Glyoxylate) 0.0031 M, kcat 8.6 s^-1, kcat/Km(Glyoxylate) 2800 M^-1 s^-1, concentration(Glyoxylate) 0.0012 to 0.01 M, concentration(Acetyl-CoA) 0.001 M
  - reverse direction; rate law Michaelis-Menten; recombinant; pH 7.5, 30 °C; concentration(unknown compound) 0.0026 to 0.011 mg/ml, concentration(Glyoxylate) 0.01 M, kcat 8.6 s^-1, concentration(Acetyl-CoA) 6e-05 to 0.001 M, Km(Acetyl-CoA) 0.0001 M
  - forward direction; rate law Michaelis-Menten; recombinant; pH 7.5, 30 °C; concentration(L-Malyl-CoA) 2e-05 to 0.0005 M, Km(L-Malyl-CoA) 2e-05 M, kcat 2.5 s^-1, kcat/Km(L-Malyl-CoA) 1.3e+05 M^-1 s^-1, concentration(unknown compound) 0.0026 to 0.011 mg/ml

Reaction: L-Malyl-CoA <-> Acetyl-CoA + Glyoxylate (SABIO-RK)